TAGLN2 (transgelin 2)
Signalling relations curated in SPIKE. Organism: Homo sapiens.

Interacts with: ATG5 (Y2H) [PMID 17145710, 17353931]; VHL (Y2H) [PMID 17145710, 17353931]; PSMD6 (Y2H) [PMID 17145710, 17353931]; ACTR6 (Y2H) [PMID 17145710, 17353931]; CDK2 (Y2H) [PMID 17145710]; EPB41 (Y2H) [PMID 17145710, 17353931]; TRAF6 (Y2H) [PMID 17145710, 17353931]; HCLS1 (IP) [PMID 16713569]; EIF1B (Y2H) [PMID 17145710, 17353931]; FTSJ1 (Y2H) [PMID 17145710, 17353931]; PINX1 (IP) [PMID 17353931]; IKBKE (Y2H) [PMID 17145710, 17353931]; MCC (Y2H) [PMID 17145710]; HLA-B (Y2H) [PMID 17145710, 17353931]